# sphingomyelin phosphodiesterase
EC 3.1.4.12
Class: Hydrolases > Acting on ester bonds > Phosphoric-diester hydrolases
Systematic name: sphingomyelin cholinephosphohydrolase
Also called: neutral sphingomyelinase

Reaction
- a sphingomyelin + H2O = a ceramide + phosphocholine

Reactions in KEGG
- Sphingomyelin + H2O <=> N-Acylsphingosine + Choline phosphate (R02541)

Substrates
- sphingomyelin; H2O

Products
- ceramide; phosphocholine

Pathways
- Sphingolipid metabolism (map00600)
- Metabolic pathways (map01100)

Comment
- Has very little activity on phosphatidylcholine.

Orthologs
- sphingomyelin phosphodiesterase (spmT, K28874)
- ectonucleotide pyrophosphatase/phosphodiesterase family member 7 (ENPP7, K12354): human ENPP7
- sphingomyelin phosphodiesterase 2 (SMPD2, K12351): human SMPD2; budding yeast ISC1
- sphingomyelin phosphodiesterase (SMPD1, ASM, K12350): human SMPD1
- sphingomyelin phosphodiesterase 3 (SMPD3, K12352): human SMPD3
- sphingomyelin phosphodiesterase 4 (SMPD4, K12353): human SMPD4
- sphingomyelin phosphodiesterase (sph, K01117)

History
- EC 3.1.4.12 created 1972

References
- Barnholz Y et al. Enzymatic hydrolysis of sphingolipids. II. Hydrolysis of sphingomyelin by an enzyme from rat brain. J Biol Chem 241:3731-7 (1966) PMID:5916388
- Chatterjee S and Ghosh N. Neutral sphingomyelinase from human urine. Purification and preparation of monospecific antibodies. J Biol Chem 264:12554-61 (1989) PMID:2545711
- Heller M and Shapiro B. Enzymic hydrolysis of sphingomyelin by rat liver. Biochem J 98:763-9 (1966) PMID:5911524
- Kanfer JN et al. The metabolism of sphingomyelin. I. Purification and properties of a sphingomyelin-cleaving enzyme from rat liver tissue. J Biol Chem 241:1081-4 (1966) PMID:5933867
